Ramipril
organism not stated, Comparative Toxicogenomics Database, MeSH D017257

Ramipril results in decreased expression of protein modified form:
- AGT (PMID 3034030)

Effects on cell and tissue processes:
- Ramipril results in decreased regulation of blood pressure (PMID 3034030)
- Ramipril results in increased renal sodium excretion (PMID 3034030)
- Ramipril results in increased vasodilation (PMID 3034030)
